Possible Homo sapiens genes, matched automatically to the figure's text: GAST, PRKAR2A, ADCY6, PRKAR1B, PRKACG, PRKACA, PRKAR2B, PRKAR1A, PRKACB

Caption: Functions of AC6 that are not dependent on β-adrenergic receptor (βAR) stimulation and cAMP generation (Transgene Pathway) may underlay the beneficial effects of AC6 gene transfer, offsetting the potentially deleterious effects associated with agents that provide excessive cAMP/PKA activation (Classical Pathway). AC6 gene transfer increases AC6 content in non-plasma membrane compartment (). Superscripts refer to published data: 1 (); 2 (); 3 (); 4 (); 5 (); 6 (); 7 (), 8 (Roth et al., 2000); 9 (). Gas, stimulatory GTP-binding protein; AC6, adenylyl cyclase type 6; AC6 Unplugged, transgene AC6 not associated with plasma membrane and βAR/Gas interaction; cAMP, cyclic adenosine monophosphate; PKA, protein kinase A; ATF-3, activating transcription factor-3; PLB, phospholamban; AC6:Phosphatase, postulated AC6:phosphatase interaction which may increase Akt and PLB phosphorylation in the basal (unstimulated) state
Paper: New Signaling Pathways Associated with Increased Cardiac Adenylyl Cyclase 6 Expression: Implications for Possible CHF Therapy. Huy M Phan, et al. Trends Cardiovasc Med. ;17(7):215-221. PMC2278010, Figure 2
Pathway figure: New Signaling Pathways Associated with Increased Cardiac Adenylyl Cyclase 6 Expression: Implications for Possible CHF Therapy
